# Calyx
Organism: Homo sapiens
Source: HPA subcellular, location

Members (69):
ACADM, AFG3L2, AK9, AKT1, CAMK2A, CAMK2B, CAMK2D, CAMK2G, CAPZA3, CBLN1, CBLN2, CBLN4, CBY2, CCDC34, CCIN, CD300LG, CFAP58, CLIC4, CSNK2B, CXorf66, CYB5R3, CYLC1, CYLC2, DCTN3, DCTN4, DNAH6, DNAI2, DNAI3, DNAL4, EML4, FLT4, GOPC, GRK4, GZMB, HSPA1A, HSPA1B, HSPA1L, HSPA2, HSPA4L, HSPA6, HSPA8, IZUMO4, KIF14, LAP3, MYO5A, NDRG1, NDUFS2, NDUFS4, NHERF1, ODF2
PPP1R3D, PPP3CA, PPP3CB, PPP3CC, PPP4R1, PSD3, PSMA6, PSMD10, PTPN23, RIBC2, SPAG6, SPEM1, SPMIP3, SSBP1, SUMO2, SUMO3, SUMO4, TBC1D21, TEKT3